Reaction: D-ribulose 1,5-bisphosphate + O2 = 2 H(+) + 2-phosphoglycolate + (2R)-3-phosphoglycerate
Mass and charge balanced.
Compounds:
- D-ribulose 1,5-bisphosphate (MNXM1106709; chebi:57870), C5H8O11P2, charge -4, SMILES O=C(COP(=O)([O-])[O-])[C@H](O)[C@H](O)COP(=O)([O-])[O-]
- O2 (MNXM735438; chebi:15379), O2, charge 0, SMILES O=O
- H(+) (MNXM1; mnx:PROTON), H, charge 1, SMILES [H+]
- 2-phosphoglycolate (MNXM2074; chebi:58033), C2H2O6P, charge -3, SMILES O=C([O-])COP(=O)([O-])[O-]
- (2R)-3-phosphoglycerate (MNXM727604; chebi:58272), C3H4O7P, charge -3, SMILES O=C([O-])[C@H](O)COP(=O)([O-])[O-]

The same reaction in each source database:
- KEGG: D-Ribulose 1,5-bisphosphate + Oxygen <=> 3-Phospho-D-glycerate + 2-Phosphoglycolate
- MetaCyc: D-ribulose-1,5-bisphosphate + dioxygen => 2-phosphoglycolate + 3-phospho-D-glycerate + 2 H+
- Rhea: D-ribulose 1,5-bisphosphate + O2 = 2-phosphoglycolate + (2R)-3-phosphoglycerate + 2 H(+)
- SABIO-RK: O2 + D-Ribulose 1,5-bisphosphate = 2-Phosphoglycolate + 3-Phospho-D-glycerate
- ModelSEED: O2 + D-Ribulose 1,5-bisphosphate = 2 H+ + 3-Phosphoglycerate + 2-Phosphoglycolate

Names: D-ribulose 1,5-bisphosphate oxygenase; D-ribulose-1,5-bisphosphate cleaving dioxygenase; D-ribulose-1,5-bisphosphate oxygenase; D-Ribulose 1,5-bisphosphate oxygenase; D-Ribulose 1,5-bisphosphate carboxy-lyase (dimerizing); R03140; RXN-961.d; ribulose-bisphosphate carboxylase
EC numbers: 1.13.11; 4.1.1.-; 4.1.1.39 (ribulose-bisphosphate carboxylase)
Source identifiers: KEGG R03140, MetaCyc RXN-961, Rhea 36631, SABIO-RK 8708, ModelSEED rxn02251, ModelSEED rxn25701
MetaNetX MNXR191183
